Candidate Homo sapiens genes, from OCR of the figure and alias matching: MTOR, PTEN, EIF4E

Caption: Schema of PI3K/mTOR and other oncogenic signaling pathways in hematologic malignancies. Inhibitors (i) of these signaling proteins under current preclinical or clinical study with potential therapeutic relevance for pediatric hematologic malignancies are delineated. Red = inhibitors of PI3K/mTOR pathway signal transduction protein(s).
Paper: Targeting the PI3K/mTOR Pathway in Pediatric Hematologic Malignancies. Sarah K. Tasian, et al. Front Oncol. 2014;4:108. PMC4032892, F1
Pathway figure: Schema of PI3K/mTOR and other oncogenic signaling pathways in hematologic malignancies
